Relations of Homo sapiens SYNDIG1L in Comparative Toxicogenomics Database, through Pathway Commons

SYNDIG1L is affected by Licochalcone B [PMID 33647349]; O-methyleugenol [PMID 32234424]; acrylamide [PMID 32763439]; benzo[a]pyrene [PMID 27901495, 32234424].